Electron transport complex subunit RsxG (rsxG, b1631, UniProt P77285)

Organism: Escherichia coli K-12 MG1655
EC: 7.-.-.-
General function: electron transport chain
Specific function: Part of a membrane complex involved in electron transport. Required to maintain the reduced state of SoxR.

Gene Ontology:
Function: electron carrier activity; electron transport chain; FMN binding; integral component of membrane; plasma membrane